EC 7.1.2.1: P-type H+-exporting transporter (BRENDA) (part 2 of 4)

Protein in Arabidopsis thaliana: studied in [Lanfermeijer 1998, Viotti 2005, Buch-Pedersen 2006, Zhao 2008, Duby 2009b, Zhang 2017, Falhof 2016, Inoue 2017]; AHA2 (P19456) [Pedersen 2007, Pedersen 2010, Mlodzinska 2015, Nguyen 2018]; isozymes AHA1 and AHA2 [Hayashi 2010]; AHA1 (P20649) [Zhou 2015, Yan 2015]; ecotype Col-0 [Yuan 2017, Han 2017]
Natural substrates and products in Arabidopsis thaliana: ATP + H2O + H+/in -> ADP + phosphate + H+/out [Hayashi 2010]; ATP + H2O + H+[side 1] -> ADP + phosphate + H+[side 2] [Zhang 2017, Nguyen 2018, Yuan 2017, Han 2017, Falhof 2016, Inoue 2017]
Substrates and products in Arabidopsis thaliana: ATP + H2O + H+/in -> ADP + phosphate + H+/out [Lanfermeijer 1998, Buch-Pedersen 2006]
Metals and ions in Arabidopsis thaliana: Mg2+ (required) [Hayashi 2010]; Mg2+ (activates) [Zhang 2017]
Activators (+) in Arabidopsis thaliana: proton pump interactor (proton pump interactor, isoform 1 (PPI1) is unable to suppress the auto-inhibitory action of the enzyme C-terminus, but further enhances the activity of the enzyme whose C-terminus has been displaced by low pH or by fusicoccin-induced binding of 14-3-3 proteins) [Viotti 2005]; the plasma membrane H + -ATPase is activated via phosphorylation of the penultimate threonine in the C-terminus leading to subsequent binding of a 14-3-3 protein [Hayashi 2010]; indole-3-acetic acid [Zhang 2017]; 14-3-3 protein (the activated enzyme consists of 6 phosphorylated molecules, assembled in a hexameric structure, together with six 14-3-3 molecules) [Yuan 2017]; auxin (auxin regulates enzyme activity by phosphorylation) [Yuan 2017]; linoleic acid [Han 2017]; linolenic acid [Han 2017]; oleic acid [Han 2017]; blue light [Falhof 2016, Inoue 2017]
Inhibitors (-) in Arabidopsis thaliana: Na3VO4 (0.1 mM) [Lanfermeijer 1998]; proton pump interactor (PPI1) is unable to suppress the auto-inhibitory action of the enzyme C-terminus, but further enhances the activity of the enzyme whose C-terminus has been displaced by low pH or by fusicoccin-induced binding of 14-3-3 proteins [Viotti 2005]; K+ (K+ is an intrinsic uncoupler of the proton pump. Binding of K+ to the cytoplasmic phosphorylation domain can induce dephosphorylation of the phosphorylated E1P reaction cycle intermediate by a mechanism involving residue E184 in the conserved TGEs motif) [Buch-Pedersen 2006]; vanadate [Buch-Pedersen 2006]; K-252a (a potent inhibitor of protein kinase) [Hayashi 2010]; Triton X-100 (strong inhibition) [Hayashi 2010]; aluminium (the activity of plasma membrane H+-ATPase is affected by aluminium at the transcription, translation, and post-translation levels) [Zhang 2017]
Ki in Arabidopsis thaliana: 0.01 mM for vanadate (mutant D617A, pH 6.5, 30°C) [Buch-Pedersen 2006]; 0.01 mM for vanadate (wild-type, pH 6.5, 30°C) [Buch-Pedersen 2006]
KM in Arabidopsis thaliana: 1 mM for ATP (wild type enzyme and histidine-tagged enzyme) [Lanfermeijer 1998]; 0.05 mM for vanadate (mutant D617A, pH 6.5, 30°C) [Buch-Pedersen 2006]; 0.052 mM for vanadate (mutant D617A/D684N, pH 6.5, 30°C) [Buch-Pedersen 2006]; 0.056 mM for vanadate (mutant D684N, pH 6.5, 30°C) [Buch-Pedersen 2006]; 0.064 mM for vanadate (wild-type, pH 6.5, 30°C) [Buch-Pedersen 2006]
kcat in Arabidopsis thaliana: 56.7 s-1 for ATP [Lanfermeijer 1998]
Specific activity in Arabidopsis thaliana: 32.6 µmol/min/mg [Lanfermeijer 1998]
Function in Arabidopsis thaliana: a protein kinase-phosphatase pair, K-252a-insensitive protein kinase and Mg2+ -dependent type 2C protein phosphatase, co-localizes at least in part with the H+-ATPase in the plasma membrane and regulates the phosphorylation status of the penultimate threonine of the H+-ATPase [Hayashi 2010]; physiological function (the plasma membrane H + -ATPase drives the stomatal opening, which is mediated by blue light receptor phototropins, by activation of via phosphorylation of the penultimate threonine in the C-terminus and subsequent binding of a 14-3-3 protein) [Hayashi 2010]; physiological function (primary root length is significantly shorter in the an Aha2 mutant line in both short (10 day) and long-term (6 week) experiments) [Mlodzinska 2015]; physiological function (plasma membrane H+-ATPase AHA1 activity in transgenic plants lacking cytoplasmic immune receptor RPM1 is significantly lower than that in plants lacking cytoplasmic immune receptor RPM1 but expressing Pseudomonas syringae effector protein AvrB. AHA1 promotes the interaction between the jasmonate receptor CORONATINE INSENSITIVE1 and JASMONATE ZIM-DOMAIN proteins and enhances jasmonate signaling, which is required for optimum stomatal infection in AHA1-active plants. Pseudomonas syringae effector protein AvrB also induces the CORONATINE INSENSITIVE1 and JASMONATE ZIM-DOMAIN interaction and the degradation of multiple JASMONATE ZIM-DOMAIN proteins) [Zhou 2015]; physiological function (the H+ efflux and Ca2+ influx in guard cells is impaired by vanadate pre-treatment or plasma membrane H+-ATPase Aha1 mutation, suggesting that the rapid H+ efflux mediated by plasma membrane H+-ATPases can function upstream of the Ca2+ flux. Treatment with methyl jasmonate induces transmembrane H+ efflux. After the rapid H+ efflux, the guard cells have a longer oscillation period than before treatment, indicating reduced activity of the plasma membrane H+-ATPase) [Yan 2015]; physiological function (the plasma membrane H+-ATPase-mediated H+ influx is associated with the maintenance of cytosolic pH and the plasma membrane gradients as well as aluminium-induced citrate efflux mediated by a H+-ATPase-coupled MATE co-transport system. Activation of the enzyme improves plant resistance to aluminum stress) [Zhang 2017]; malfunction (isoform AHA2-deficient plants exhibit reduced primary root elongation and lower H+ efflux in the root elongation zone. Isoform AHA7-deficient plants exhibit reduced root hair density and lower H+ efflux in the root hair zone) [Yuan 2017]
Function in Arabidopsis thaliana: physiological function (under low-phosphorus conditions, isoform AHA2 acts mainly to modulate primary root elongation by mediating H+ efflux in the root elongation zone, whereas isoform AHA7 plays an important role in root hair formation by mediating H+ efflux in the root hair zone) [Yuan 2017]; physiological function (the membrane potential and proton gradient created by the enzyme energize multiple ion channels and various H+-coupled transporters in the plasma membrane for diverse physiological responses including stomatal movement, phloem loading and unloading, xylem loading and unloading, seed germination, solute uptake in roots, leaf movement, tip growth, and cell expansion) [Inoue 2017]
Expression in Arabidopsis thaliana: down-regulated (high (7.0 mM) nitrate level represses primary and lateral root elongation and it is associated with reduced Aha2 expression in wild-type roots) [Mlodzinska 2015]; up-regulated (expression of Aha2 is induced twofold to threefold by low nitrate in wild-type roots) [Mlodzinska 2015]; up-regulated (activation of the plasma membrane H+-ATPase occurs under phosphate deficiency and salt and heavy metal stresses) [Zhang 2017]; up-regulated (the expression of isoforms AHA2 and AHA7 in roots is enhanced under low-phosphorus stress conditions) [Yuan 2017]
Localisation in Arabidopsis thaliana: plasma membrane [Lanfermeijer 1998, Viotti 2005, Pedersen 2007, Hayashi 2010, Mlodzinska 2015, Zhang 2017, Nguyen 2018, Han 2017, Falhof 2016, Inoue 2017]; membrane [Pedersen 2010]; microsome [Hayashi 2010]; vesicle [Zhou 2015]
Source tissue in Arabidopsis thaliana: seedling (etiolated) [Hayashi 2010]; root (isoform Aha2 is the major H+ATPase in root. Expression in the actively growing root tip as well as developing roots hairs) [Mlodzinska 2015]; guard cell [Yan 2015]; root [Zhang 2017]; root hair [Yuan 2017]; seedling [Han 2017, Inoue 2017]; stomatal guard cell [Inoue 2017]
Post-translational modification in Arabidopsis thaliana: phosphoprotein (activation) [Duby 2009b]; phosphoprotein (the plasma membrane H+-ATPase is activated via phosphorylation of the penultimate threonine in the C-terminus leading to subsequent binding of a 14-3-3 protein. H+-ATPase is phosphorylated in vitro on the penultimate threonine in the C-terminus in isolated microsomes from guard cell protoplasts of Vicia faba. Phosphorylated H+-ATPase is dephosphorylated in vitro, dephosphorylation is inhibited by EDTA, but not by calyculin A, an inhibitor of type 1 and 2A protein phosphatases. Dephosphorylation requires Mg2+ but not Ca2+) [Hayashi 2010]; phosphoprotein (the enzyme is phosphorylated at Thr-947) [Yuan 2017]; phosphoprotein (phosphorylation at Thr/ser-881 and Ser-899 leads to activation or inhibition of enzyme activity, respectively) [Falhof 2016]; phosphoprotein [Inoue 2017]
Variants in Arabidopsis thaliana: D617A (35% increase in catalytic activity) [Buch-Pedersen 2006]; D617A/D684N (22% of wild-type activity, insensitive to vanadate) [Buch-Pedersen 2006]; D684N (24% of wild-type activity, insensitve to vanadate) [Buch-Pedersen 2006]; mutant cax3 defective in vacuolar transport displays a reduction in vacuolar H+/Ca2+-transport during salt stress and decreased plasma membrane ATPase ativity [Zhao 2008]
Subunits in Arabidopsis thaliana: x * 96000, SDS-PAGE [Lanfermeijer 1998]; x * 110000, SDS-PAGE [Nguyen 2018]; homohexamer [Yuan 2017]
Molecular weight in Arabidopsis thaliana: 96000 Da (x * 96000, SDS-PAGE) [Lanfermeijer 1998]
pH optimum in Arabidopsis thaliana: 6.3 (wild type enzyme) [Lanfermeijer 1998]; 6.6 (histidine-tagged enzyme) [Lanfermeijer 1998]; 6.4 (mutants D684N, D617A/D684N) [Buch-Pedersen 2006]; 6.8 (wild-type, mutant D217A) [Buch-Pedersen 2006]
Crystal structure in Arabidopsis thaliana: functional unit is defined by ten transmembrane helices and three cytoplasmic domains. Transmembrane domains reveal a large cavity, located near the middle of the membrane plane and lined by conserved hydrophilic and charged residues [Pedersen 2007]; purified recombinant AHA2 in detergent micelles, X-ray diffraction structure determination and anaylsis at 3.5 A resolution, molecular replacement and low-resolution MR, AHA2 trimming of the search model by the removal of non-conserved loop regions [Pedersen 2010]
Cloning in Arabidopsis thaliana: AHA2, overexpression in Saccharomyces cerevisiae [Pedersen 2010]; expressed in Saccharomyces cerevisiae strain RS-72 [Nguyen 2018]
Purification in Arabidopsis thaliana: Ni2+-affinity chromatography [Lanfermeijer 1998]
Names used in Arabidopsis thaliana: AHA2 [Pedersen 2007, Pedersen 2010, Mlodzinska 2015, Nguyen 2018, Yuan 2017, Falhof 2016]; P-type ATPase [Duby 2009b]; auto-inhibited H+-ATPase isoform 2 [Pedersen 2010]; H+-ATPase [Pedersen 2010, Hayashi 2010]; plasma membrane H+-ATPase [Hayashi 2010, Zhang 2017, Yuan 2017, Han 2017, Falhof 2016, Inoue 2017]; AHA1 [Zhou 2015, Yan 2015]; plasma membrane P-type H+-ATPase [Nguyen 2018]; plasma membrane proton pump [Nguyen 2018]; PM H+-ATPase [Nguyen 2018, Yuan 2017, Han 2017, Inoue 2017]; AHA7 [Yuan 2017]; PM H+-ATPase 2 [Falhof 2016]

Protein in Beta vulgaris: studied in [Huang 1990, Wakeel 2010, Wakeel 2011]
Substrates and products in Beta vulgaris: ATP + H2O + 4 H+[side 1] -> ADP + phosphate + 4 H+[side 2] (ATP in form of MgATP2-) [Huang 1990]; ATP + H2O + H+/in -> ADP + phosphate + H+/out [Huang 1990, Wakeel 2010, Wakeel 2011]
Metals and ions in Beta vulgaris: K+ (KCl stimulates) [Huang 1990]; Mg2+ (required) [Huang 1990, Wakeel 2010]; K+ (K+ stimulates enzyme) [Wakeel 2011]
Activators (+) in Beta vulgaris: lysophosphatidylcholine (stimulates) [Huang 1990]; Mg-ATP (activation of H+-ATPase occurs by the addition of 5 mM Mg-ATP) [Wakeel 2011]
Inhibitors (-) in Beta vulgaris: Dicyclohexylcarbodiimide [Huang 1990]; Na2MO4 (weak) [Huang 1990]; vanadate (Na3VO4, non-competitive) [Huang 1990]; not inhibited by nitrate, azide, and molybdate [Wakeel 2010]; vanadate (about 7% residual activity at 0.3 mM) [Wakeel 2010]; molybdate (86% residual activity at 1 mM) [Wakeel 2011]; not inhibited by azide and nitrate [Wakeel 2011]; vanadate (8% residual activity at 0.1 mM) [Wakeel 2011]
KM in Beta vulgaris: 1.5 mM for ATP [Huang 1990]
Specific activity in Beta vulgaris: 25.4 µmol/min/mg [Huang 1990]
Function in Beta vulgaris: physiological function (plasma membrane H+-ATPases play a major role in the apoplastic acidification by H+ transport from cytosol to the apoplast) [Wakeel 2010]
Expression in Beta vulgaris: plasma membrane H+-ATPase hydrolytic and pumping activities are not affected by application of 150 mM NaCl [Wakeel 2010]; down-regulated (the active H+ flux is decreased to 60% when 100 mM K+ are substituted by 100 mM Na+) [Wakeel 2011]; at 25 mM Na+ concentration, hydrolytic activity is not affected (reduction in active H+ flux is 5%) [Wakeel 2011]
Localisation in Beta vulgaris: plasma membrane [Huang 1990, Wakeel 2010, Wakeel 2011]
Source tissue in Beta vulgaris: storage tissue [Huang 1990]; leaf [Wakeel 2010]; shoot [Wakeel 2010, Wakeel 2011]
Post-translational modification in Beta vulgaris: side-chain modification (contains 80 mol of phospholipid per mol of 100000 Da ATPase, 60% phosphatidylcholine, 30% phosphatidylethanolamine, 5% lysophosphatidylcholine) [Huang 1990]
Subunits in Beta vulgaris: x * 100000, SDS-PAGE [Huang 1990]
Molecular weight in Beta vulgaris: 100000 Da (x * 100000, SDS-PAGE) [Huang 1990]; 600000 Da (gel filtration) [Huang 1990]
pH optimum in Beta vulgaris: 6.5 [Huang 1990]
pH range in Beta vulgaris: 5.4-7 (about 45% of maximal activity at pH 5.4 and at pH 7.0) [Huang 1990]
Crystal structure in Beta vulgaris: two-dimensional crystallization of the reconstituted enzyme [Huang 1990]
Names used in Beta vulgaris: H+-ATPase [Wakeel 2010]; plasma membrane H+-ATPase [Wakeel 2011]; PM H+-ATPase [Wakeel 2011]

Protein in Homo sapiens: studied in [McHenry 2010, Santos 2016]; ATP6V0A2 (Q9Y487) [Merkulova 2010]
Natural substrates and products in Homo sapiens: ATP + H2O + H+/in -> ADP + phosphate + H+/out [McHenry 2010]; ATP + H2O + H+[side 1] -> ADP + phosphate + H+[side 2] [Santos 2016]
Substrates and products in Homo sapiens: ATP + H2O + H+/in -> ADP + phosphate + H+/out [Merkulova 2010]
Metals and ions in Homo sapiens: Mg2+ (required) [McHenry 2010]; Mg2+ (3 mM used in assay conditions) [Santos 2016]
Inhibitors (-) in Homo sapiens: iejimalide A (a macrolide that is cytostatic or cytotoxic against a wide range of cancer cells at low nanomolar concentrations, inhibits vacuolar H+-ATPase in the context of epithelial tumor cells leading to a lysosome-initiated cell death process, overview) [McHenry 2010]; iejimalide B (a macrolide that is cytostatic or cytotoxic against a wide range of cancer cells at low nanomolar concentrations, inhibits vacuolar H+-ATPase in the context of epithelial tumor cells leading to a lysosome-initiated cell death process, overview) [McHenry 2010]; both inhibitors, iejimalides A and B, sequentially neutralize the pH of lysosomes, induce S-phase cell-cycle arrest, and trigger apoptosis in MCF-7 cells, overview [McHenry 2010]; bafilomycin [Santos 2016]
Function in Homo sapiens: physiological function (vacuolar H+-ATPase is responsible for the creation and maintenance of trans-membrane electrochemical gradients in the nuclear membranes) [Santos 2016]
Localisation in Homo sapiens: lysosome [McHenry 2010]; vacuole (vacuolar H+-ATPase) [McHenry 2010]; membrane (a-subunit) [Merkulova 2010]; vacuole [Merkulova 2010, Santos 2016]; nuclear membrane [Santos 2016]; plasma membrane [Santos 2016]
Source tissue in Homo sapiens: breast cancer cell [McHenry 2010]; MCF-7 cell [McHenry 2010]; osteoclast (vacuolar H+-ATPase) [McHenry 2010]; LNCaP cell [Santos 2016]; prostate cancer cell (CL-2 cell) [Santos 2016]; prostate epithelium cell line [Santos 2016]; RWPE-1 cell [Santos 2016]
Molecular weight in Homo sapiens: 48000 Da (recombinant N-terminal cytosolic tail of V-ATPase a2-subunit isoform a2N1-402, NuPAGE) [Merkulova 2010]; 48500 Da (recombinant N-terminal cytosolic tail of V-ATPase a2-subunit isoform a2N1-402, calculated from amino acid sequence) [Merkulova 2010]
Stability in Homo sapiens: NDSB-256 is required not only during protein refolding but also afterward for stabilization of a2N1-402 protein in the solution [Merkulova 2010]
Cloning in Homo sapiens: subunit a2N1-402 is expressed in Escherichia coli BL21(DE3) cells [Merkulova 2010]
Purification in Homo sapiens: Talon bead chromatography, HisTrap column chromatography, and Superdex 200 gel filtration [Merkulova 2010]
Renaturation in Homo sapiens: best refolding conditions are 1 M NDSB-256, 1 mM dithiothreitol, 100 mM CHES, and pH 9.0 [Merkulova 2010]
Names used in Homo sapiens: V-ATPase [McHenry 2010, Merkulova 2010]; vacuolar H+-ATPase [McHenry 2010, Santos 2016]; vacuolar-type H+-ATPase [Merkulova 2010]; V-H+-ATPase [Santos 2016]

Protein in Zea mays: highly boron- and salt-tolerant cultivar amylacea [Martinez-Ballesta 2008]; studied in [Camoni 2006, Garufi 2007, Ramos 2009, Wakeel 2011, Wang 2013]; cultivars Pioneer 3906 and Amadeo (KWS) [Hanstein 2011]; cultivar Cecilia [Lupini 2018]
Natural substrates and products in Zea mays: ATP + H2O + H+[side 1] -> ADP + phosphate + H+[side 2] [Lupini 2018]
Substrates and products in Zea mays: ATP + H2O + H+/in -> ADP + phosphate + H+/out [Hanstein 2011, Wakeel 2011]
Metals and ions in Zea mays: Mg2+ (stimulation. The effect is additive to that of spermine) [Garufi 2007]; Mg2+ (required for activity. Activity without inhibition is measured in the presence of 3 mM Mg2+ in excess of total ATP) [Hanstein 2011]; K+ (K+ stimulates enzyme) [Wakeel 2011]
Activators (+) in Zea mays: spermine (about 2fold stimulation due to an increase in regulatory protein 14-3-3 levels associated with the enzyme. Stimulation has an S50 value of 0.07 mM, and spermine induces 14-3-3 protein association with the unphosphorylated C-terminal domain of the enzyme. The effect is stronger and additive to that of Mg2+) [Garufi 2007]; Mg-ATP (activation of H+-ATPase occurs by the addition of 5 mM Mg-ATP) [Wakeel 2011]; coumarin (when coumarin and NO3- are concurrently added to the nutrient solution, a significant increase in the PM H+-ATPase activity is observed. However, coumarin does not affect enzyme activity by direct contact) [Lupini 2018]; NO3- (exposure to 0.2 mM NO3- brings about an increase in ATP hydrolytic activity after 8 h (31%) and 24 h (33%) compared to the control) [Lupini 2018]
Inhibitors (-) in Zea mays: vanadate [Ramos 2009, Lupini 2018]; ATP (competitive inhibitor, the enzyme activity decreases in the presence of Mg2+-free ATP. ATP inhibition also occurs at pH 7.5. Upon increasing Mg2+ concentration from 5 mM to 15 mM, the decrease in ATPase activity at high ATP concentration is prevented) [Hanstein 2011]; molybdate (87% residual activity at 1 mM) [Wakeel 2011]; not inhibited by azide and nitrate [Wakeel 2011]; vanadate (8% residual activity at 0.1 mM) [Wakeel 2011]; vanadate (for enzymes isolated from root, kinetic models of vanadate inhibition indicate simultaneous binding of Mg-ATP and vanadate to the same enzyme state. For shoot enzymes, application of the competitive inhibitor Mg-free ATP attenuates vanadate inhibition, consistent with a model in which either Mg-free ATP or Mg-ATP is bound to the enzyme when vanadate binds) [Wang 2013]
Expression in Zea mays: down-regulated (an increased Na+/K+ ratio decreases the enzyme activity. A significant decrease in hydrolytic activity is observed at 25 mM Na+ concentration at pH 7.0 (reduction in active H+ flux is 20%). The active H+ flux is decreased to 80% when 100 mM K+ are substituted by 100 mM Na+) [Wakeel 2011]
Localisation in Zea mays: plasma membrane [Hanstein 2011, Wakeel 2011, Wang 2013, Lupini 2018]
Source tissue in Zea mays: root (plasma membrane H+-ATPase activity is related directly to the amount of enzyme protein and Na+ concentration) [Martinez-Ballesta 2008]; root (sugar depletion inhibits the association of 14-3-3 regulatory proteins with the enzyme by hampering phosphorylation of the 14-3-3 binding site of the enzyme) [Camoni 2006]; root [Garufi 2007, Ramos 2009, Hanstein 2011, Wang 2013, Lupini 2018]; leaf [Hanstein 2011]; seedling [Hanstein 2011]; shoot [Wakeel 2011, Wang 2013]
Post-translational modification in Zea mays: phosphoprotein (sugar depletion inhibits the association of 14-3-3 regulatory proteins with the enzyme by hampering phosphorylation of the 14-3-3 binding site of the enzyme) [Camoni 2006]
Names used in Zea mays: plasma membrane H+-ATPase [Ramos 2009, Hanstein 2011, Wakeel 2011, Lupini 2018]; H+-ATPase [Hanstein 2011]; PM H+-ATPase [Hanstein 2011, Wakeel 2011, Lupini 2018]

Protein in Neurospora crassa: studied in [Goffeau 1981, Dame 1980, Serrano 1988a, Buch-Pedersen 2009, Duby 2009b]; cell wall-less mutants [Scarborough 1988]
Reaction and mechanism in Neurospora crassa: ATP + H2O + 4 H+[side 1] = ADP + phosphate + 4 H+[side 2] (mechanism involves a covalent phosphoryl-enzyme intermediate) [Dame 1980]
Substrates and products in Neurospora crassa: ATP + H2O + H+/in -> ADP + phosphate + H+/out [Goffeau 1981, Serrano 1988a, Scarborough 1988]; dATP + H2O + H+/in -> dADP + phosphate + H+/out [Goffeau 1981]; ATP + H2O + H+/in -> ADP + phosphate + H+/out (mechanism involves a covalent phosphoryl-enzyme intermediate) [Dame 1980]
Metals and ions in Neurospora crassa: Mg2+ (required) [Goffeau 1981]; Mg2+ (Mg2+ may bring about an increase in the affinity of the enzyme for MgATP2-) [Goffeau 1981]
Activators (+) in Neurospora crassa: Phospholipid (requires added phospholid for maximal activity) [Goffeau 1981]
Inhibitors (-) in Neurospora crassa: Dicyclohexylcarbodiimide [Goffeau 1981]; Dio-9 [Goffeau 1981]; distilbestrol [Goffeau 1981]; miconazole [Goffeau 1981]; NaF [Goffeau 1981]; p-hydroxymercuribenzoate [Goffeau 1981]; vanadate [Goffeau 1981]; Trypsin (85% inhibition of the enzyme in plasma membrane vesicles in absence of MgATP2-, no inhibition in presence of MgATP2-) [Dame 1980]; Dicyclohexylcarbodiimide (no protection by MgATP2-) [Serrano 1988a]; N-(Ethoxycarbonyl)-2-ethoxy-1,2-dihydroquinoline (no protection by MgADP-, protection by MgATP2- or Mg-vanadate) [Serrano 1988a]; NEM (pseudo-first order kinetics, inhibition is prevented either by MgADP- and MgATP2-) [Serrano 1988a]; Phenylglyoxal (pseudo-first order kinetics, inhibition is prevented either by MgADP- and MgATP2-) [Serrano 1988a]
KM in Neurospora crassa: 1.8 mM for ATP [Goffeau 1981]
Localisation in Neurospora crassa: plasma membrane [Dame 1980, Serrano 1988a, Scarborough 1988]
Subunits in Neurospora crassa: x * 105000, SDS-PAGE [Dame 1980]; homohexamer [Duby 2009b]
Molecular weight in Neurospora crassa: 105000 Da (x * 105000, SDS-PAGE) [Dame 1980]
Purification in Neurospora crassa: large-scale purification [Scarborough 1988]
Names used in Neurospora crassa: plasma membrane P-type H+-ATPase [Buch-Pedersen 2009]; H+-ATPase [Duby 2009b]

Protein in Nicotiana plumbaginifolia: studied in [Ottmann 2007, Duby 2009a, Duby 2009b]
Post-translational modification in Nicotiana plumbaginifolia: phosphoprotein (activation) [Duby 2009b]
Variants in Nicotiana plumbaginifolia: H930A binding of regulatory protein 14-3-3 to the entire binding motif of the enzyme, i.e. residues 905-956 bearing the mutation, is significantly reduced [Ottmann 2007]; K943E binding of regulatory protein 14-3-3 to the entire binding motif of the enzyme, i.e. residues 905-956 bearing the mutation, is significantly reduced [Ottmann 2007]; L932A binding of regulatory protein 14-3-3 to the entire binding motif of the enzyme, i.e. residues 905-956 bearing the mutation, is significantly reduced [Ottmann 2007]; S938A binding of regulatory protein 14-3-3 to the entire binding motif of the enzyme, i.e. residues 905-956 bearing the mutation, is increased [Ottmann 2007]; S938E binding of regulatory protein 14-3-3 to the entire binding motif of the enzyme, i.e. residues 905-956 bearing the mutation, is significantly reduced [Ottmann 2007]; T931A binding of regulatory protein 14-3-3 to the entire binding motif of the enzyme, i.e. residues 905-956 bearing the mutation, is significantly reduced [Ottmann 2007]; E14D constitutively activated [Duby 2009a]; E14D/S938A constitutively activated /phosphorylation site [Duby 2009a]; E14D/S938D constitutively activated /phosphorylation site [Duby 2009a]; E14D/T931A constitutively activated /phosphorylation site [Duby 2009a]; E14D/T931D constitutively activated /phosphorylation site [Duby 2009a]; E14D/T955A constitutively activated /phosphorylation site [Duby 2009a]; N510K constitutively activated [Duby 2009a]; N510K/S938A constitutively activated /phosphorylation site [Duby 2009a]; N510K/S938D constitutively activated /phosphorylation site [Duby 2009a]; P154R constitutively activated [Duby 2009a]; P154R/S938D constitutively activated /phosphorylation site [Duby 2009a]; S938A phosphorylation site [Duby 2009a]; S938D phosphorylation site [Duby 2009a]; T931A phosphorylation site [Duby 2009a]; T931A/S938A phosphorylation sites [Duby 2009a]; T931D phosphorylation site [Duby 2009a]
Subunits in Nicotiana plumbaginifolia: homodimer (phosphorylation of the dimer triggers the binding of 14-3-3 dimers, resulting in a heterododecamer (six ATPase and six 14-3-3 molecules)) [Duby 2009b]
Crystal structure in Nicotiana plumbaginifolia: regulatory protein 14-3-3 in complex with the entire binding motif of the enzyme, i.e. residues 905-956 expressed in yeast, and in complex with the hexameric enzyme. Three 14-3-3 dimers are located on top of a PMA2 hexamer where they may coordinate six autoinhibitory domains of the active enzyme [Ottmann 2007]
Cloning in Nicotiana plumbaginifolia: expression in Saccharomyces cerevisiae [Ottmann 2007]
Names used in Nicotiana plumbaginifolia: PMA2 [Ottmann 2007]; plasma membrane H+-ATPase isoform 2 [Duby 2009a, Duby 2009b]

References:
[Lanfermeijer 1998] Lanfermeijer, F.C.; Venema, K.; Palmgren, M.G. Purification of histidine-tagged plant plasma membrane H+-ATPase expressed in yeast (1998), Protein Expr. Purif., 12, 29-37.
[Huang 1990] Huang, L.; Berry, E.A. Purification and characterization of the proton translocating plasma membrane ATPase of red beet storage tissue (1990), Biochim. Biophys. Acta, 1039, 241-252.
[Goffeau 1981] Goffeau, A.; Slayman, C.W. The proton-translocating ATPase of the fungal plasma membrane (1981), Biochim. Biophys. Acta, 639, 197-223.
[Dame 1980] Dame, J.B.; Scarborough, G.A. Identification of the hydrolytic moiety of the Neurospora plasma membrane H+-ATPase and demonstration of a phosphoryl-enzyme intermediate in its catalytic mechanism (1980), Biochemistry, 19, 2931-2937.
[Serrano 1988a] Serrano, R. Structure and function of proton translocating ATPase in plasma membranes of plants and fungi (1988), Biochim. Biophys. Acta, 947, 1-28.
[Scarborough 1988] Scarborough, G.A. Large-scale purification of plasma membrane H+-ATPase from a cell wall-less mutant of Neurospora crassa (1988), Methods Enzymol., 157, 574-579.
[Viotti 2005] Viotti, C.; Luoni, L.; Morandini, P.; de Michelis, M.I. Characterization of the interaction between the plasma membrane H+-ATPae of Arabidopsis thaliana and a novel interactor (PPI1) (2005), FEBS J., 272, 5864-5871.
[Buch-Pedersen 2006] Buch-Pedersen, M.J.; Rudashevskaya, E.L.; Berner, T.S.; Venema, K.; Palmgren, M.G. Potassium as an intrinsic uncoupler of the plasma membrane H+-ATPase (2006), J. Biol. Chem., 281, 38285-38292.
[Ottmann 2007] Ottmann, C.; Marco, S.; Jaspert, N.; Marcon, C.; Schauer, N.; Weyand, M.; Vandermeeren, C.; Duby, G.; Boutry, M.; Wittinghofer, A.; Rigaud, J.L.; Oecking, C. Structure of a 14-3-3 coordinated hexamer of the plant plasma membrane H+ -ATPase by combining X-ray crystallography and electron cryomicroscopy (2007), Mol. Cell, 25, 427-440.
[Pedersen 2007] Pedersen, B.P.; Buch-Pedersen, M.J.; Morth, J.P.; Palmgren, M.G.; Nissen, P. Crystal structure of the plasma membrane proton pump (2007), Nature, 450, 1111-1114.
[Martinez-Ballesta 2008] Martinez-Ballesta, M. del. C.; Bastias, E.; Zhu, C.; Schaeffner, A.R.; Gonzalez-Moro, B.; Gonzalez-Murua, C.; Carvajal, M. Boric acid and salinity effects on maize roots. Response of aquaporins ZmPIP1 and ZmPIP2, and plasma membrane H+-ATPase, in relation to water and nutrient uptake (2008), Physiol. Plant., 132, 479-490.
[Camoni 2006] Camoni, L.; Marra, M.; Garufi, A.; Visconti, S.; Aducci, P. The maize root plasma membrane H(+)-ATPase is regulated by a sugar-induced transduction pathway (2006), Plant Cell Physiol., 47, 743-747.
[Garufi 2007] Garufi, A.; Visconti, S.; Camoni, L.; Aducci, P. Polyamines as physiological regulators of 14-3-3 interaction with the plant plasma membrane H+-ATPase (2007), Plant Cell Physiol., 48, 434-440.
[Zhao 2008] Zhao, J.; Barkla, B.J.; Marshall, J.; Pittman, J.K.; Hirschi, K.D. The Arabidopsis cax3 mutants display altered salt tolerance, pH sensitivity and reduced plasma membrane H+-ATPase activity (2008), Planta, 227, 659-669.
[Duby 2009a] Duby, G.; Poreba, W.; Piotrowiak, D.; Bobik, K.; Derua, R.; Waelkens, E.; Boutry, M. Activation of plant plasma membrane H+-ATPase by 14-3-3 proteins is negatively controlled by two phosphorylation sites within the H+-ATPase C-terminal region (2009), J. Biol. Chem., 284, 4213-4221.
[Ramos 2009] Ramos, A.C.; Martins, M.A.; Okorokova-Facanha, A.L.; Olivares, F.L.; Okorokov, L.A.; Sepulveda, N.; Feijo, J.A.; Facanha, A.R. Arbuscular mycorrhizal fungi induce differential activation of the plasma membrane and vacuolar H+ pumps in maize roots (2009), Mycorrhiza, 19, 69-80.
[Buch-Pedersen 2009] Buch-Pedersen, M.J.; Pedersen, B.P.; Veierskov, B.; Nissen, P.; Palmgren, M.G. Protons and how they are transported by proton pumps (2009), Pflugers Arch., 457, 573-579.
[Duby 2009b] Duby, G.; Boutry, M. The plant plasma membrane proton pump ATPase: a highly regulated P-type ATPase with multiple physiological roles (2009), Pflugers Arch., 457, 645-655.
[Pedersen 2010] Pedersen, B.P.; Morth, J.P.; Nissen, P. Structure determination using poorly diffracting membrane-protein crystals: the H+-ATPase and Na+,K+-ATPase case history (2010), Acta Crystallogr. Sect. D, 66, 309-313.
[McHenry 2010] McHenry, P.; Wang, W.L.; Devitt, E.; Kluesner, N.; Davisson, V.J.; McKee, E.; Schweitzer, D.; Helquist, P.; Tenniswood, M. Iejimalides A and B inhibit lysosomal vacuolar H+-ATPase (V-ATPase) activity and induce S-phase arrest and apoptosis in MCF-7 cells (2010), J. Cell. Biochem., 109, 634-642.
[Hayashi 2010] Hayashi, Y.; Nakamura, S.; Takemiya, A.; Takahashi, Y.; Shimazaki, K.; Kinoshita, T. Biochemical characterization of in vitro phosphorylation and dephosphorylation of the plasma membrane H+-ATPase (2010), Plant Cell Physiol., 51, 1186-1196.
[Hanstein 2011] Hanstein, S.; Wang, X.; Qian, X.; Friedhoff, P.; Fatima, A.; Shan, Y.; Feng, K.; Schubert, S. Changes in cytosolic Mg2+ levels can regulate the activity of the plasma membrane H+-ATPase in maize (2011), Biochem. J., 435, 93-101.
[Wakeel 2010] Wakeel, A.; Hanstein, S.; Pitann, B.; Schubert, S. Hydrolytic and pumping activity of H+-ATPase from leaves of sugar beet (Beta vulgaris L.) as affected by salt stress (2010), J. Plant Physiol., 167, 725-731.
[Wakeel 2011] Wakeel, A.; Suemer, A.; Hanstein, S.; Yan, F.; Schubert, S. In vitro effect of different Na+/K+ ratios on plasma membrane H+-ATPase activity in maize and sugar beet shoot (2011), Plant Physiol. Biochem., 49, 341-345.
[Merkulova 2010] Merkulova, M.; McKee, M.; Dip, P.V.; Grueber, G.; Marshansky, V. N-terminal domain of the V-ATPase a2-subunit displays integral membrane protein properties (2010), Protein Sci., 19, 1850-1862.
[Wang 2013] Wang, X.; Qian, X.; Stumpf, B.; Fatima, A.; Feng, K.; Schubert, S.; Hanstein, S. Modulatory ATP binding to the E2 state of maize plasma membrane H+-ATPase indicated by the kinetics of vanadate inhibition (2013), FEBS J., 280, 4793-4806.
[Mlodzinska 2015] Mlodzinska, E.; Klobus, G.; Christensen, M.; Fuglsang, A. The plasma membrane H+-ATPase AHA2 contributes to the root architecture in response to different nitrogen supply (2015), Physiol. Plant., 154, 270-282.
[Zhou 2015] Zhou, Z.; Wu, Y.; Yang, Y.; Du, M.; Zhang, X.; Guo, Y.; Li, C.; Zhou, J. An Arabidopsis plasma membrane proton ATPase modulates JA signaling and is exploited by the Pseudomonas syringae effector protein AvrB for stomatal invasion (2015), Plant Cell, 27, 2032-2041.
[Yan 2015] Yan, S.; McLamore, E.; Dong, S.; Gao, H.; Taguchi, M.; Wang, N.; Zhang, T.; Su, X.; Shen, Y. The role of plasma membrane H+-ATPase in jasmonate-induced ion fluxes and stomatal closure in Arabidopsis thaliana (2015), Plant J., 83, 638-649.
[Santos 2016] Santos, J.M.; Martinez-Zaguilan, R.; Facanha, A.R.; Hussain, F.; Sennoune, S.R. Vacuolar H+-ATPase in the nuclear membranes regulates nucleo-cytosolic proton gradients (2016), Am. J. Physiol. Cell Physiol., 311, C547-C558 .
[Zhang 2017] Zhang, J.; Wei, J.; Li, D.; Kong, X.; Rengel, Z.; Chen, L.; Yang, Y.; Cui, X.; Chen, Q. The role of the plasma membrane H+-ATPase in plant responses to aluminum toxicity (2017), Front. Plant Sci., 8, 1757 .
[Nguyen 2018] Nguyen, T.T.; Sabat, G.; Sussman, M.R. In vivo cross-linking supports a head-to-tail mechanism for regulation of the plant plasma membrane P-type H+-ATPase (2018), J. Biol. Chem., 293, 17095-17106 .
[Yuan 2017] Yuan, W.; Zhang, D.; Song, T.; Xu, F.; Lin, S.; Xu, W.; Li, Q.; Zhu, Y.; Liang, J.; Zhang, J. Arabidopsis plasma membrane H+-ATPase genes AHA2 and AHA7 have distinct and overlapping roles in the modulation of root tip H+ efflux in response to low-phosphorus stress (2017), J. Exp. Bot., 68, 1731-1741 .
[Han 2017] Han, X.; Yang, Y.; Wu, Y.; Liu, X.; Lei, X.; Guo, Y. A bioassay-guided fractionation system to identify endogenous small molecules that activate plasma membrane H+-ATPase activity in Arabidopsis (2017), J. Exp. Bot., 68, 2951-2962 .
[Falhof 2016] Falhof, J.; Pedersen, J.T.; Fuglsang, A.T.; Palmgren, M. Plasma membrane H+-ATPase regulation in the center of plant physiology (2016), Mol. Plant, 9, 323-337 .
[Lupini 2018] Lupini, A.; Araniti, F.; Mauceri, A.; Princi, M.P.; Sorgona, A.; Sunseri, F.; Varanini, Z.; Abenavoli, M.R. Coumarin enhances nitrate uptake in maize roots through modulation of plasma membrane H+-ATPase activity (2018), Plant Biol., 20, 390-398 .
[Inoue 2017] Inoue, S.; Kinoshita, T. Blue light regulation of stomatal opening and the plasma membrane H+-ATPase (2017), Plant Physiol., 174, 531-538 .